Divergent camptothecin biosynthetic pathway in Ophiorrhiza pumila
Divergent camptothecin biosynthetic pathway in Ophiorrhiza pumila. Mengquan Yang, et al. BMC Biol. 2021;19:122. PMC8207662, F6

In vivo labelling studies demonstrate that strictosidine is a key intermediate involved in CPT biosynthesis in O. pumila. a–c Metabolites (d5-tryptophan [i], d4-strictosidine [ii], d4-strictosidinic acid [iii]) detected by LC-MS in extracts from feeding experiments with three different deuterium-labelled substrates: d4-pumiloside (a), d4-deoxypumiloside (b), and d4-camptothecin (c). Extracted ion chromatograms (EICs) of deuterium-labelled intermediates were compared
